L-tryptophan biosynthesis in Chlorobaculum tepidum (strain ATCC 49652 / DSM 12025 / NBRC 103806 / TLS) (Chlorobium tepidum)

Class: Amino-acid biosynthesis

Sub-pathway: L-tryptophan from chorismate
Step 2 of 5: Anthranilate phosphoribosyltransferase, gene trpD (CT1609), UniProt Q8KC17, EC 2.4.2.18
  N-(5-phospho-beta-D-ribosyl)anthranilate + diphosphate = 5-phospho-alpha-D-ribose 1-diphosphate + anthranilate [RHEA:11768]
  Cofactors: Mg(2+)
  Evidence for the pathway: by sequence model
Step 3 of 5: N-(5'-phosphoribosyl)anthranilate isomerase, gene trpF (CT0718), UniProt Q8KEH1, EC 5.3.1.24
  N-(5-phospho-beta-D-ribosyl)anthranilate = 1-(2-carboxyphenylamino)-1-deoxy-D-ribulose 5-phosphate [RHEA:21540]
  Evidence for the pathway: by sequence model
Step 4 of 5: Indole-3-glycerol phosphate synthase, gene trpC (CT1671), UniProt Q8KBW1, EC 4.1.1.48
  1-(2-carboxyphenylamino)-1-deoxy-D-ribulose 5-phosphate + H(+) = (1S,2R)-1-C-(indol-3-yl)glycerol 3-phosphate + CO2 + H2O [RHEA:23476]
  Evidence for the pathway: by sequence model
Step 5 of 5: Tryptophan synthase alpha chain, gene trpA (CT0535), UniProt Q8KEZ7, EC 4.2.1.20
  (1S,2R)-1-C-(indol-3-yl)glycerol 3-phosphate + L-serine = D-glyceraldehyde 3-phosphate + L-tryptophan + H2O [RHEA:10532]
  Function: The alpha subunit is responsible for the aldol cleavage of indoleglycerol phosphate to indole and glyceraldehyde 3-phosphate.
  Evidence for the pathway: by sequence model
Step 5 of 5: Tryptophan synthase beta chain, gene trpB-1 (CT0521), UniProt Q8KF11, EC 4.2.1.20
  (1S,2R)-1-C-(indol-3-yl)glycerol 3-phosphate + L-serine = D-glyceraldehyde 3-phosphate + L-tryptophan + H2O [RHEA:10532]
  Cofactors: pyridoxal 5'-phosphate
  Function: The beta subunit is responsible for the synthesis of L-tryptophan from indole and L-serine.
  Evidence for the pathway: by sequence model
